Relations of Homo sapiens SSB in Comparative Toxicogenomics Database, through Pathway Commons
Pathway Commons computed the links between genes from records about chemicals. Many just mean that two genes share a chemical or a treatment in the cited papers.

SSB changes the state of CXCL8.
SSB controls expression of CXCL8.
SSB has its expression controlled by INS [PMID 28628672].
SSB has its state changed by OGA.
SSB is affected by 2-(2-amino-3-methoxyphenyl)chromen-4-one [PMID 25915936]; 2-amino-14,16-dimethyloctadecan-3-ol [PMID 32044396]; 3-isobutyl-1-methyl-7H-xanthine [PMID 28628672]; Arsenic Trioxide [PMID 25419056]; Bisphenol B [PMID 34186270]; FR900359 [PMID 37730182]; Resveratrol [PMID 23557933]; SB 203580 [PMID 25915936]; aminoglutethimide [PMID 26102013]; ammonium chloride [PMID 25915936]; aristolochic acid A [PMID 33212167]; bisphenol A [PMID 34186270, 37567409]; bisphenol F [PMID 28628672, 34186270]; caffeine [PMID 35688186]; chloroquine [PMID 25915936]; coumarin [PMID 35688186]; deguelin [PMID 33512557]; dexamethasone [PMID 28628672]; dicrotophos [PMID 28302478]; diethylstilbestrol [PMID 36621641]; disodium selenite [PMID 18175754]; enzyme inhibitor [PMID 23301498]; ethyl methanesulfonate [PMID 23649840]; formaldehyde [PMID 23649840]; indometacin [PMID 28628672].
SSB is affected by ivermectin [PMID 32959892]; methyl methanesulfonate [PMID 23649840]; paracetamol [PMID 22230336, 33387578]; perfluorooctane-1-sulfonic acid [PMID 27153767]; ribonucleotide; tebufenpyrad [PMID 33512557]; testosterone enanthate [PMID 17440010].